Coenzyme A biosynthesis in Rhodopseudomonas palustris (strain BisA53)

Class: Cofactor biosynthesis

Sub-pathway: CoA from (R)-pantothenate
Step 1 of 5: Pantothenate kinase, gene coaA (RPE_0364), UniProt Q07UR1, EC 2.7.1.33
  (R)-pantothenate + ATP = (R)-4'-phosphopantothenate + ADP + H(+) [RHEA:16373]
  Location: Cytoplasm
  Evidence for the pathway: by sequence model
Step 4 of 5: Phosphopantetheine adenylyltransferase, gene coaD (RPE_2766), UniProt Q07MY1, EC 2.7.7.3
  (R)-4'-phosphopantetheine + ATP + H(+) = 3'-dephospho-CoA + diphosphate [RHEA:19801]
  Cofactors: Mg(2+)
  Location: Cytoplasm
  Evidence for the pathway: by sequence model
